Kcnk16 (MGI:MGI:1921821)
GO-CAM causal activity model. Organism: Mus musculus.

Annotated activities:
- Kcnk16 acts causally upstream of or within potassium ion transport [sequence orthology: GO_REF:0000008]
- Kcnk16 has potassium channel activity [sequence orthology: GO_REF:0000008]